A human network variation map (an asterisk marks a variant)

[Members]
Skeletal-type VGCC-RYR signaling (N01638): CAV1.1 -> (RYR1+TRDN+JCN+CASQ) -> Ca2+(cyto)
Regulation of CAV1.1 (N01282): STAC3 -> CAV1.1
Cardiac-type VGCC-RYR signaling (N01639): Ca2+(extracellular) -- CAV1.2 -> Ca2+(cyto) -> (RYR2+TRDN+JCN+CASQ) -> Ca2+(cyto)
Ca2+ entry, Voltage-gated Ca2+ channel (N01637): Ca2+(extracellular) -- CAV -> Ca2+(cyto)
Ca2+ entry, Ligand-gated Ca2+ channel (N01642): Ca2+(extracellular) -- LGCC -> Ca2+(cyto)
N01643: 
GPCR-PLCB-ITPR signaling pathway (N01640): GPCR -> GNAQ -> PLCB -> IP3 -> ITPR -> Ca2+(cyto)
RTK-PLCG-ITPR signaling pathway (N01641): GF -> RTK -> PLCG -> IP3 -> ITPR -> Ca2+(cyto)
Ca2+-PLCD-ITPR signaling pathway (N01655): Ca2+(cyto) -> PLCD -> IP3 -> ITPR -> Ca2+(cyto)
Lysosomal Ca2+ release (N01644): PI(3.5)P2 -> MCOLN1 -> Ca2+(cyto) -> CALM == CN -> TFEB
Cytosolic Ca2+ removal, SERCA (N01645): Ca2+(cyto) -- ATP2A -> Ca2+(er/sr)
Regulation of SERCA (N01646): (PLN,SLN,MLN,ELN,ALN) -| ATP2A
Cytosolic Ca2+ removal, PMCA (N01429): Ca2+(cyto) -- ATP2B -> Ca2+(extracellular)
Ca2+/CAM-CN signaling pathway (N01647): Ca2+(cyto) -> CALM == CN -> NFAT
Ca2+/CAM-CAMK signaling pathway (N01648): Ca2+(cyto) -> CALM == CAMK
Ca2+/CAM-VGCC/RYR signaling pathway (N01649): Ca2+(cyto) == CALM == (CAV,RYR)
Ca2+/TRPC3 signaling pathway (N01741): Ca2+(cyto) -> PKC -| TRPC3 -> Ca2+(cyto)
mGluR1-TRPC3 signaling pathway (N00953): Glutamate -> GRM1 -> GNAQ -> PLCB -> IP3 -> ITPR -> Ca2+ -> PKC -| TRPC3 -> Ca2+
mGluR5-Ca2+ -apoptotic pathway (N00984): Glutamate -> GRM5 -> GNAQ -> PLCB -> IP3 -> ITPR -> Ca2+ -- MCU -> Ca2+(mito) -- MPTP -> CYCS == APAF1 -> CASP9 -> (CASP3,CASP7)
mAChR-Ca2+ -apoptotic pathway (N01000): ACh -> mAChR -> GNAQ -> PLCB -> IP3 -> ITPR -> Ca2+ -- MCU -> Ca2+(mito) -- MPTP -> CYCS

The map described above: Calcium signaling
KEGG network variation map nt06528, Homo sapiens
Category: Pathway view; Signal transduction

[Diseases]
Long QT syndrome (H00720)
Brugada syndrome (H00728)
Catecholaminergic polymorphic ventricular tachycardia (H01019)
Arrhythmogenic right ventricular cardiomyopathy (H00293)
Early infantile epileptic encephalopathy (H00606)
Spinocerebellar ataxia (H00063)

[Cross-references]
PATH: hsa04020
